Organism: Homo sapiens
Source: CollecTRI
Content: signed transcription factor to target gene interactions collected from curated and text-mined resources

Activated targets (4):
- IL2RB (interleukin 2 receptor subunit beta): GOA; PMID 20585888
- IL6 (interleukin 6): TRRUST; PMID 21777376
- MYC (MYC proto-oncogene, bHLH transcription factor): TRRUST; PMID 21777376
- CXCL8 (C-X-C motif chemokine ligand 8): TRRUST; PMID 21777376

Repressed targets (2):
- CDKN1B (cyclin dependent kinase inhibitor 1B): TRRUST; PMID 21777376
- CDKN1A (cyclin dependent kinase inhibitor 1A): TRRUST; PMID 21777376

Targets with no sign in the literature, counted as activated by default (2):
- ALDOA (aldolase, fructose-bisphosphate A): ExTRI; PMID 19741270
- SPI1 (Spi-1 proto-oncogene): ExTRI; PMID 20471086

Transcription factor: ZNF300 (zinc finger protein 300)
